11beta-hydroxydihydrotestosterone (cpd46425) in ModelSEED biochemistry

formula C19H30O3, charge 0, mass 306.444; SMILES C[C@]12CCC(=O)C[C@@H]1CC[C@@H]1[C@@H]2[C@@H](O)C[C@]2(C)[C@@H](O)CC[C@@H]12; InChIKey WARJRVLSUJRZKT-QHTZCDKYSA-N

Synonyms: 11OHDHT

MetaCyc CPD-23987

Consumed in:
- NADP + 11beta-hydroxydihydrotestosterone <=> NADPH + H+ + 11-oxodihydrotestosterone (rxn58102)
- NAD + 11beta-hydroxydihydrotestosterone <=> NADH + H+ + 11beta-hydroxy-5alpha-androstanedione (rxn58525)
- NADP + 11beta-hydroxydihydrotestosterone <=> NADPH + H+ + 11beta-Hydroxytestosterone (rxn60514)